MNXR152294: 5,6,7,8-tetrahydrobiopterin:NADP+ oxidoreductase

Reaction: (6R)-L-erythro-5,6,7,8-tetrahydrobiopterin + NADP(+) = H(+) + (6R)-L-erythro-6,7-dihydrobiopterin + NADPH
Mass and charge balanced.
EC numbers: 1.5.1.34 (6,7-dihydropteridine reductase)

The same reaction in each source database:
- KEGG R01794 (5,6,7,8-tetrahydrobiopterin:NADP+ oxidoreductase): Dihydrobiopterin + NADPH + H+ <=> Tetrahydrobiopterin + NADP+
- Rhea 32247: (6R)-L-erythro-5,6,7,8-tetrahydrobiopterin + NADP(+) = (6R)-L-erythro-6,7-dihydrobiopterin + NADPH + H(+)
- ModelSEED rxn01314 (5,6,7,8-tetrahydrobiopterin:NADP+ oxidoreductase; NADPH:6,7-dihydropteridine oxidoreductase; R01794): NADPH + H+ + Dihydrobiopterin = NADP + Tetrahydrobiopterin
- VMH r0398: h + Nicotinamide adenine dinucleotide phosphate - reduced + 6,7-dihydrobiopterin => Nicotinamide adenine dinucleotide phosphate + 5,6,7,8-tetrahydrobiopterin
